Organism: Homo sapiens

Subunits:
Dihydropyrimidinase-related protein 1 (CRMP1, UniProt Q14194). Necessary for signaling by class 3 semaphorins and subsequent remodeling of the cytoskeleton. Plays a role in axon guidance, invasive growth and cell migration. May participate in cytokinesis.
Protein-methionine sulfoxide oxidase MICAL1 (MICAL1, UniProt Q8TDZ2), EC 1.14.13.-. Monooxygenase that promotes depolymerization of F-actin by mediating oxidation of specific methionine residues on actin. Acts by modifying actin subunits through the addition of oxygen to form methionine-sulfoxide, leading to promote actin filament severing and prevent repolymerization (Probable). Acts as a cytoskeletal regulator that connects NEDD9 to intermediate filaments. Also acts as a negative regulator of apoptosis via its interaction with STK38 and STK38L; acts by antagonizing STK38 and STK38L activation by MST1/STK4.
Plexin-A1 (PLXNA1, UniProt Q9UIW2). Coreceptor for SEMA3A, SEMA3C, SEMA3F and SEMA6D. Necessary for signaling by class 3 semaphorins and subsequent remodeling of the cytoskeleton. Plays a role in axon guidance, invasive growth and cell migration. Class 3 semaphorins bind to a complex composed of a neuropilin and a plexin. The plexin modulates the affinity of the complex for specific semaphorins, and its cytoplasmic domain is required for the activation of down-stream signaling events in the cytoplasm (By similarity).

Enzyme or complex: CRMP-MICAL-PlexinA1 complex, induced by SEMA3A